TRIM29: pathway-derived functional interactions
Reactome functional interaction network. Organism: Homo sapiens.

TRIM29 is acted on by [expression control] EP300.